SCRN3 (Homo sapiens): relations recorded in Comparative Toxicogenomics Database

SCRN3 is affected by (-)-epigallocatechin 3-gallate [PMID 22079256]; N(alpha)-methyl-L-tryptophan [PMID 31054353]; all-trans-retinoic acid [PMID 23724009]; aristolochic acid A [PMID 33212167]; benzo[a]pyrene [PMID 32234424]; doxorubicin [PMID 29803840]; formaldehyde [PMID 23649840]; gallic acid [PMID 34408198]; geldanamycin [PMID 26705709]; methyl methanesulfonate [PMID 23649840]; methylmercury chloride [PMID 23458150, 28001369]; paracetamol [PMID 21420995, 29067470]; pentanal [PMID 26079696]; potassium chromate [PMID 22079256]; testosterone [PMID 33359661]; thimerosal [PMID 27188386]; trichostatin A [PMID 26272509]; vorinostat [PMID 27188386].